The Interplay of Immunotherapy and Chemotherapy: Harnessing Potential Synergies
The Interplay of Immunotherapy and Chemotherapy: Harnessing Potential Synergies. Leisha A. Emens, et al. Cancer Immunol Res. ;3(5):436-443. PMC5012642, F1

Certain chemotherapy agents can cause immunogenic cell death through diverse pathways. (A) Anthracyclines, cyclophosphamide, and oxaliplatin induce immunogenic cell death through the release of tumor antigens, the translocation of CRT (an eat me signal for phagocytosis by DCs) to the cell surface, and the secretion of the danger-associated molecules HMGB1 and ATP (a find me signal for phagocytosis by DCs). These cell death-associated molecules bind their respective receptors, the calreticulin receptor (CRTR), the TLR4 receptor (TLR4R), and the P2RX7 receptor. This results in activation of the NRLP3 inflammasome, the production of pro-IL1β, DC maturation, and the secretion of IL1β to support the evolution of tumor-specific CD8+ T cells. (B) Tumor cell death induced by anthracylines results in the release of dsRNA, which binds to TLR3 and results in the tumor cell autonomous secretion of type I IFNs. This pathway is analogous to the response to viral infection, and supports the evolution of tumor immunity. Abbreviations: CRT=calreticulin; DC=dendritic cell; HMGB1=high mobility binding box 1; ATP=adenosine triphosphate; TLR=toll-like receptor; IFN=interferon; IL=interleukin; NRLP3=inflammasome.
